Compound: Glycyrrhetinate
KEGG compound C02283
Also called: Enoxolone; Glycyrrhetinic acid

Properties
* Formula: C30H46O4
* Exact mass: 470.3396
* Mol weight: 470.68

Reactions
* Glycyrrhizinate + H2O <=> 1,2-beta-D-Glucuronosyl-D-glucuronate + Glycyrrhetinate (R03906, EC 3.2.1.128)
* Glycyrrhetaldehyde + Oxygen + [Reduced NADPH---hemoprotein reductase] <=> Glycyrrhetinate + [Oxidized NADPH---hemoprotein reductase] + H2O (R10315, EC 1.14.14.115, 1.14.13.173)
* 11-Oxo-beta-amyrin + 3 Oxygen + 3 [Reduced NADPH---hemoprotein reductase] <=> Glycyrrhetinate + 3 [Oxidized NADPH---hemoprotein reductase] + 4 H2O (R10316, EC 1.14.14.115, 1.14.13.173)

Classification
* Lipids > PR  Prenol lipids > PR01 Isoprenoids > PR0106 C30 isoprenoids (triterpenes) > PR010615 Oleanane triterpenoids
* Phytochemical compounds > Terpenoids > Triterpenoids (C30) > Oleananes
* Dietary phytochemicals [br08012.html] > Other phytochemicals

Comment
* Same as: D00156

Cross-references
* CAS: 1449-05-4 471-53-4
* PubChem: 5340
* ChEBI: 17573 30853
* LIPIDMAPS: LMPR0106150014
* KNApSAcK: C00003521
* PDB-CCD: CBW[PDBj]
* J-GLOBAL: J298.634E J5.943I
